terf1 (ZFIN:ZDB-GENE-090612-2)
GO-CAM causal activity model. Organism: Danio rerio.

Annotated activities:
- terf1 has telomeric repeat DNA binding [PMID 28176777]